Possible Homo sapiens genes, matched automatically to the figure's text: PIK3CA, PIK3CB, PIK3CD, PIK3CG, PIK3R3, PIK3R4, PIK3R5, PIK3R6, PIK3R1, PIK3R2, AKT1, AKT2, AKT3, FZD4, NMUR1, LPAR3, LGR6, MRGPRX3, MRGPRX4, GPR151, OXER1, GPRC6A, MRGPRX1, VN1R17P, GPR166P, GRM1, GRM2, GRM3, GRM4, GRM5, GRM6, GRM7, GRM8, CASR, GABBR1, GABBR2, GPR156, GPR158, GPR179, GPRC5A, GPRC5B, GPRC5C, GPRC5D, ARHGEF7, CBFA2T2, PPP1R13B, PPP1R12C, MIR21, CUX1, SART3, PTEN, MIR222, MIR10B, IMMT, MTOR

Caption: PI3K/Akt signaling pathway and miRNAs that are involved
Paper: Unraveling the Potential of miRNAs from CSCs as an Emerging Clinical Tool for Breast Cancer Diagnosis and Prognosis. Raquel Nogueras Pérez, et al. Int J Mol Sci. 2023 Nov;24(21). PMC10647353, F5
Pathway figure: Unraveling the Potential of miRNAs from CSCs as an Emerging Clinical Tool for Breast Cancer Diagnosis and Prognosis
